ZNF649-AS1 (Homo sapiens): relations recorded in Comparative Toxicogenomics Database

ZNF649-AS1 is affected by sodium arsenite [PMID 29301061].